Curated chemical-gene interactions, Comparative Toxicogenomics Database
Organism: Luidia clathrata

Effects on cell and tissue processes:
- 1-methyladenine inhibits the reaction [the compound inhibits the reaction [1-methyladenine results in increased oocyte maturation]], in Oocytes (PMID 6094288)
- the compound inhibits the reaction [1-methyladenine results in increased oocyte maturation], in Oocytes (PMID 6094288)

Compound: 4-bromophenacyl bromide (MeSH C006821)
